# rspo2
Organism: Xenopus tropicalis
Protein name: R-spondin-2

Receptors in cell-cell communication lists:
lgr4 (Leucine-rich repeat-containing G protein-coupled receptor 4): listed by ConnectomeDB2025; inferred from the human pair; PMID 21693646, 21727895
lgr5 (Leucine-rich repeat-containing G protein-coupled receptor 5): listed by ConnectomeDB2025; inferred from the human pair; PMID 21693646, 21727895
znrf3 (E3 ubiquitin-protein ligase ZNRF3): listed by ConnectomeDB2025; PMID 29769720